RPS3AP44 (Homo sapiens): relations recorded in Comparative Toxicogenomics Database

RPS3AP44 is affected by chloropicrin [PMID 26352163].